Organism: Latilactobacillus sakei subsp. sakei (strain 23K) (Lactobacillus sakei subsp. sakei)

Member: Glycerol-3-phosphate dehydrogenase [NAD(P)+], gene gpsA (LCA_0518), UniProt Q38YA9, EC 1.1.1.94
  dihydroxyacetone phosphate + NADH + H(+) => sn-glycerol 3-phosphate + NAD(+) [RHEA:11092]
  dihydroxyacetone phosphate + NADPH + H(+) => sn-glycerol 3-phosphate + NADP(+) [RHEA:11096]
  Location: Cytoplasm
  Function: Catalyzes the reduction of the glycolytic intermediate dihydroxyacetone phosphate (DHAP) to sn-glycerol 3-phosphate (G3P), the key precursor for phospholipid synthesis.
  Evidence for the pathway: by sequence model

Pathway: glycerophospholipid metabolism (membrane lipid metabolism) in Latilactobacillus sakei subsp. sakei (strain 23K) (Lactobacillus sakei subsp. sakei).
